AscA, Prenyltransferase (MITE MITE0000374; uniprot A0A455R413, genpept BBF25313.1)

Organism: Acremonium egyptiacum
Cluster: ascochlorin (MIBiG BGC0001923)
Cofactors: Mg

Reaction 1: prenylation. Prenylates orsellinic acid in the ascochlorin/ascofuranone biosynthetic pathway.
  Cc1cc(O)cc(O)c1C(=O)O => CC(C)=CCCC(C)=CCCC(C)=CCc1c(O)cc(C)c(C(=O)O)c1O (Converts orsellinic acid into ilicicolinic acid B by farnesyl-prenylation.) [intermediate]
  reaction SMARTS: [#6]-[#6]1:[#6](-[#6](-[#8])=[#8]):[#6](-[#8]):[#6]:[#6](-[#8]):[#6]:1>>[#6]-[#6](=[#6]-[#6]-[#6]-[#6](=[#6]-[#6]-[#6]-[#6](=[#6]-[#6]-[#6]1:[#6](-[#8]):[#6](-[#6](-[#8])=[#8]):[#6](-[#6]):[#6]:[#6]:1-[#8])-[#6])-[#6])-[#6]
  Rhea 63012
  evidence: Heterologous expression; doi:10.1073/pnas.181925411

References: doi:10.1073/pnas.181925411